Donepezil
KEGG drug group DG00983

Class:
- Neuropsychiatric agent
- DG01595  Cholinesterase inhibitor
- DG01593  Acetylcholinesterase inhibitor
- DG01968  Antidementia agent
- Metabolizing enzyme substrate
- DG01644  CYP2D6 substrate
- DG01633  CYP3A/CYP3A4 substrate
- DG02913  CYP3A4 substrate

Members:
- D07869  Donepezil (JAN/INN)  <JP>
- D00670  Donepezil hydrochloride (JP19/USP)  <JP/US>

Comment:
- ATC code: N06DA02
